FGMD: A novel approach for functional gene module detection in cancer
FGMD: A novel approach for functional gene module detection in cancer. Daeyong Jin, et al. PLoS One. 2017;12(12):e0188900. PMC5731741, F3

In this network, nodes represent genes: pink nodes indicate BRCA genes supported by the Breast Cancer Database (http://www.breastcancerdatabase.org), yellow nodes indicate BRCA genes supported by DigSee [], and purple nodes indicate cancer genes obtained from http://www.bushmanlab.org/links/genelists. A red line indicates that the PCC value between genes is larger than 0.842 (the seed threshold) and a gray line indicates that the PCC value between genes is larger than 0.650 (0.1%). A purple line indicates that the linked genes are enriched together with at least one function, and a dotted ellipse represents genes included in the enriched pathway. For example, CD28, CD3E, LCK, CO3D, PIK3CD, and CD40 are enriched with at least one function together (T-cell receptor signaling pathway).

Text mining of the figure suggests these Homo sapiens genes: KBTBD8, RUNX3, MYO1G, SP140, CD2, TMEM140, CD38, FGD2, LY9, BIN2, EPSTI1, PARP15, SAMHD1, CD28, FAM78A, KCNAB2, ARHGAP30, TRIM22, VCAM1, CD5, PYHIN1, CD3E, LCK, KCNA3, GZMK, SLAMF7, UBASH3A, SPN, APOBEC3C, FMNL1, PARVG, LYN, TAGAP, CD3D, SIRPG, POU2F2, PIK3AP1, EOMES, CASP1, MAP4K1, CTSS, CD180, CCR2, ITK, KLHL6, BTLA, SIT1, IL12RB1, CCR1, TRAF3IP3, RCSD1, CD6, PLCB2, VNN2, TNFSF13B, AKNA, CXCR6
